Curated chemical-gene interactions, Comparative Toxicogenomics Database
Organism: Gobiocypris rarus

Effects on cell and tissue processes:
- [bisphenol A affects cholesterol metabolic process] which results in decreased abundance of the compound, in Testis (PMID 34678657)

Compound: Cholesterol (MeSH D002784)
